# Camk2a-Chrm4 complex
Organism: Rattus norvegicus
Source: CORUM 5.0

Subunits:
1. Camk2a
2. Chrm4